Fur - Clostridia-2
Clostridia-2, RegPrecise 3

Biological process: Iron homeostasis
Effector: Iron ion, (Fe2+)
Regulator family: FUR
Regulator type: Transcription factor
Regulation mode: repressor
Genomes: Clostridium difficile 630 (16 genes); Clostridium bartlettii DSM 16795 (12 genes); Clostridium hiranonis DSM 13275 (4 genes)
Most common sites: ATTGATATTGATTATCAAT, TTTAATAAAGATTATCAAT, ATTGACAATGATAATTATT, AATGATAATTATTATTGAT, AATGATAATAATTTTCATT, TATGATAATCAATATCATA

Regulated gene orthologs, most conserved first:
- PF10087 (Uncharacterized protein conserved in bacteria (DUF2325)): 3 of 3 genomes (CD2499, CLOBAR_01156, CLOHIR_00610)
- feoA (Ferrous iron transport protein A): 3 of 3 genomes (CD1745A, CLOBAR_00324, CLOHIR_00731)
- feoB (Ferrous iron transport protein B): 3 of 3 genomes (CD3274, CLOBAR_00323, CLOHIR_00730)
- fhuD (Ferrichrome-binding protein): 2 of 3 genomes (CD2878, CLOBAR_00861)
- fhuB (Ferrichrome transport system permease protein FhuB (TC 3.A.1.14.3)): 2 of 3 genomes (CD2877, CLOBAR_00860)
- fhuG (Ferrichrome ABC transporter permease): 2 of 3 genomes (CD2876, CLOBAR_00859)
- fhuC (Ferrichrome transport ATP-binding protein FhuC (TC 3.A.1.14.3)): 2 of 3 genomes (CD2875, CLOBAR_00858)
- zupT (Metal transporter, ZIP family): 2 of 3 genomes (CD1087, CLOHIR_01757)
- PF11449 (Predicted manganese transporter, 11 TMS): 1 of 3 genomes (CD1819)
- fur (Transcriptional regulator for iron transport and metabolism, Fur family): 1 of 3 genomes (CD1287)
